SEED subsystem: CBSS-393133.3.peg.2787

Functional roles, each with the reactions it catalyses.

Thymidylate kinase (EC 2.7.4.9)
  rxn01513: ATP + dTMP <=> ADP + dTDP

Class: Clustering-based subsystems